Pathway: chorismate biosynthesis
Organism: Granulibacter bethesdensis (strain ATCC BAA-1260 / CGDNIH1)

Class: Metabolic intermediate biosynthesis

Sub-pathway: chorismate from D-erythrose 4-phosphate and phosphoenolpyruvate
Step 6 of 7: 3-phosphoshikimate 1-carboxyvinyltransferase, gene aroA (GbCGDNIH1_2025), UniProt Q0BQH9, EC 2.5.1.19
  3-phosphoshikimate + phosphoenolpyruvate => 5-O-(1-carboxyvinyl)-3-phosphoshikimate + phosphate [RHEA:21256]
  Location: Cytoplasm
  Evidence for the pathway: by sequence model
Step 7 of 7: Chorismate synthase, gene aroC (GbCGDNIH1_0224), UniProt Q0BVN0, EC 4.2.3.5
  5-O-(1-carboxyvinyl)-3-phosphoshikimate = chorismate + phosphate [RHEA:21020]
  Cofactors: FMNH2
  Evidence for the pathway: by sequence model
